Organism: Shigella sonnei (strain Ss046)

Sub-pathway: D-glycerate from galactarate
Step 2 of 3: 5-keto-4-deoxy-D-glucarate aldolase, gene garL (SSON_3281), UniProt Q3YXA5, EC 4.1.2.20
  5-dehydro-4-deoxy-D-glucarate = 2-hydroxy-3-oxopropanoate + pyruvate [RHEA:27726]
  2-dehydro-3-deoxy-D-glucarate = 2-hydroxy-3-oxopropanoate + pyruvate [RHEA:10268]
  Cofactors: Mg(2+)
  Evidence for the pathway: by sequence model

Pathway: galactarate degradation (carbohydrate acid metabolism) in Shigella sonnei (strain Ss046).
